Loss of FFAR2 promotes colon cancer by epigenetic dysregulation of inflammation suppressors
Loss of FFAR2 promotes colon cancer by epigenetic dysregulation of inflammation suppressors. Pan Pan, et al. Int J Cancer. 2018 Aug 15;143(4):886-896. PMC6041131, F5

SCFAs bind to and activate FFAR2, which inhibits its downstream cAMP–PKA–CREB–HDAC pathway. SCFAs also can be transported across cell membrane to inhibit HDAC activities. Loss of FFAR2 results in enhanced cAMP–PKA–CREB pathway and overexpressed HDAC. The expression levels of inflammation suppressors, such as sfrp1, dkk3, and socs1, were decreased, which promote the progression of colon carcinogenesis. However, absorption-mediated HDAC inhibition by SCFAs could still occur in FFAR2-deficient cells.

Automatic matches of the figure's words to Homo sapiens gene names (unchecked): FFAR2, SFRP1, DKK3, SOCS1
